Prkaca (MGI:MGI:97592)
GO-CAM causal activity model. Organism: Mus musculus.

Annotated activities:
- Prkaca acts causally upstream of or within protein phosphorylation [direct assay: PMID 16481613]
- Prkaca acts causally upstream of or within cellular response to cold [mutant phenotype: PMID 30862682]
- Prkaca acts causally upstream of or within protein localization to lipid droplet [mutant phenotype: PMID 30862682]
- Prkaca acts causally upstream of or within positive regulation of protein export from nucleus [mutant phenotype: PMID 17043310]
- Prkaca acts causally upstream of or within regulation of protein processing (input Gli3) [genetic interaction: PMID 22007132]
- Prkaca acts causally upstream of or within cellular response to parathyroid hormone stimulus [mutant phenotype: PMID 19723499]
- Prkaca acts causally upstream of or within peptidyl-threonine phosphorylation [direct assay: PMID 7905001]
- Prkaca acts causally upstream of or within modulation of chemical synaptic transmission [mutant phenotype: PMID 15590926]
- Prkaca acts causally upstream of or within mesoderm formation [genetic interaction: PMID 12004056]
- Prkaca acts causally upstream of or within neural tube closure (occurs in neural tube) [genetic interaction: PMID 22007132]
- Prkaca acts causally upstream of or within peptidyl-serine phosphorylation [direct assay: PMID 7905001]
- Prkaca acts causally upstream of or within negative regulation of smoothened signaling pathway (part of dorsal/ventral neural tube patterning; occurs in neural tube floor plate) [genetic interaction: PMID 22007132]
- Prkaca acts causally upstream of or within protein autophosphorylation [direct assay: PMID 17855365]
- Prkaca has protein binding; input Rsbn1 [physical interaction: PMID 14724137]
- Prkaca has protein binding; input Spatc1l [physical interaction: PMID 30026308]
- Prkaca has protein binding; input Gck [physical interaction: PMID 12931191]
- Prkaca has protein kinase A regulatory subunit binding; input Prkar1a [physical interaction: PMID 30026308]
- Prkaca has protein kinase activity; input Naxe [direct assay: PMID 18202122]
- Prkaca has protein kinase activity; input Fscb [direct assay: PMID 17855365]
- Prkaca has protein kinase activity [direct assay: PMID 15465019]
- Prkaca has protein serine/threonine kinase activity [direct assay: PMID 7905001]
- Prkaca has protein serine/threonine/tyrosine kinase activity [sequence orthology: PMID 22797923]
Other statements:
- Prkaca (located in ciliary base (part of fibroblast)) [direct assay: PMID 22007132]
- Prkaca (located in ciliary base (part of neural tube; part of mesenchymal stem cell)) [direct assay: PMID 22007132]
- Prkaca (located in cytoplasm (part of embryo; part of fibroblast)) [direct assay: PMID 12004056]
- Prkaca (located in cytoplasm) [direct assay: PMID 9218452]
- Prkaca (located in mitochondrion (part of hepatocyte)) [direct assay: PMID 12931191]
- Prkaca (located in neuromuscular junction) [direct assay: PMID 8794865]
- Prkaca (located in nucleus) [direct assay: PMID 9218452]
- Prkaca (located in plasma membrane (part of smooth muscle cell; part of small intestine smooth muscle)) [direct assay: PMID 16782699]